Abca15 (MGI:MGI:2388709)
Organism: Mus musculus
Type: Gene Ontology causal activity model

Annotated activities:
- Abca15 acts causally upstream of or within hematopoietic progenitor cell differentiation [PMID 24029230]